Reaction: NADP+ + 7,8-Dihydrobiopterin <-> H+ + NADPH + Sepiapterin (SABIO-RK)
Pathways: Folate biosynthesis; Metabolic pathways
KEGG Reaction: R02975
MetaNetX Reaction: MNXR151996

Dictyostelium discoideum: 3alpha(or 20beta)-hydroxysteroid dehydrogenase (EC 1.1.1.53), sprA (Q54GP3). Source: Characterization of recombinant Dictyostelium discoideum sepiapterin reductase expressed in E. coli (PMID 10987137).
  - H+ + NADPH + Sepiapterin => 7,8-Dihydrobiopterin + NADP+; recombinant; pH 5.5, 37 °C; Km(NADPH) 5.18e-06 ± 2.7e-06 M, Km(Sepiapterin) 4e-05 ± 2e-06 M, concentration(NADPH) 0.0002 M, concentration(unknown compound) 0.00364 mg/ml, concentration(Sepiapterin) 0.0001 M, Vmax 2.333e-06 mol s^-1 g^-1
Homo sapiens: sepiapterin reductase (EC 1.1.1.153), SPR (P35270). Source: Mutational analysis of sites in sepiapterin reductase phosphorylated by Ca2+/calmodulin-dependent protein kinase II (PMID 11825621).
  - H+ + Sepiapterin + NADPH => 7,8-Dihydrobiopterin + NADP+; rate law Michaelis-Menten; recombinant; pH 6.4, 25 °C; Km(Sepiapterin) 1.43e-05 M, concentration(NADPH) 0.0001 M, kcat/Km(Sepiapterin) 8e+04 M^-1 s^-1, kcat 1.1 s^-1
  - H+ + Sepiapterin + NADPH => NADP+ + 7,8-Dihydrobiopterin; rate law Michaelis-Menten; recombinant; pH 6.4, 25 °C; kcat/Km(NADPH) 1e+05 M^-1 s^-1, concentration(Sepiapterin) 5e-05 M, Km(NADPH) 1e-05 M, kcat 1.1 s^-1
  - NADPH + Sepiapterin + H+ => 7,8-Dihydrobiopterin + NADP+; rate law Michaelis-Menten; recombinant; pH 6.4, 25 °C; Km(Sepiapterin) 1.37e-05 M, kcat/Km(Sepiapterin) 9e+04 M^-1 s^-1, kcat 1.3 s^-1, concentration(NADPH) 0.0001 M
  - NADPH + H+ + Sepiapterin => 7,8-Dihydrobiopterin + NADP+; rate law Michaelis-Menten; recombinant; pH 6.4, 25 °C; kcat 1.5 s^-1, concentration(Sepiapterin) 5e-05 M, Km(NADPH) 1.23e-05 M, kcat/Km(NADPH) 1e+05 M^-1 s^-1
  - NADPH + Sepiapterin + H+ => 7,8-Dihydrobiopterin + NADP+
Rattus norvegicus: sepiapterin reductase (EC 1.1.1.153).
  - H+ + NADPH + Sepiapterin => NADP+ + 7,8-Dihydrobiopterin; rate law Michaelis-Menten; pH 6.4, 25 °C; Vmax/Km(Sepiapterin) 28.17 l g^-1 s^-1, Km(Sepiapterin) 1.43e-05 M, concentration(NADPH) 0.0001 M, Vmax 0.0004017 mol s^-1 g^-1
  - NADPH + H+ + Sepiapterin => 7,8-Dihydrobiopterin + NADP+; rate law Ordered Bi Bi; pH 6.4, 25 °C; Vmax 0.0003617 mol s^-1 g^-1, concentration(NADPH) 1e-05 to 0.0001 M, Km(NADPH) 1.7e-06 M, Km(Sepiapterin) 1.54e-05 M, concentration(Sepiapterin) 5e-06 to 5e-05 M, concentration(unknown compound) 0.000165 mg/ml
Rattus norvegicus: sepiapterin reductase (EC 1.1.1.153), Spr (P18297). Source: Mutational analysis of sites in sepiapterin reductase phosphorylated by Ca2+/calmodulin-dependent protein kinase II (PMID 11825621).
  - H+ + Sepiapterin + NADPH => 7,8-Dihydrobiopterin + NADP+; rate law Michaelis-Menten; recombinant; pH 6.4, 25 °C; kcat/Km(Sepiapterin) 8e+05 M^-1 s^-1, concentration(NADPH) 0.0001 M, kcat 9.7 s^-1, Km(Sepiapterin) 1.26e-05 M
  - NADPH + H+ + Sepiapterin => 7,8-Dihydrobiopterin + NADP+; rate law Michaelis-Menten; recombinant; pH 6.4, 25 °C; kcat/Km(NADPH) 4e+06 M^-1 s^-1, concentration(Sepiapterin) 5e-05 M, kcat 11.1 s^-1, Km(NADPH) 2.8e-06 M
  - H+ + Sepiapterin + NADPH => NADP+ + 7,8-Dihydrobiopterin; rate law Michaelis-Menten; recombinant; pH 6.4, 25 °C; Km(Sepiapterin) 1.15e-05 M, concentration(NADPH) 0.0001 M, kcat/Km(Sepiapterin) 7e+05 M^-1 s^-1, kcat 8.5 s^-1
  - Sepiapterin + NADPH + H+ => 7,8-Dihydrobiopterin + NADP+; rate law Michaelis-Menten; recombinant; pH 6.4, 25 °C; kcat/Km(NADPH) 4e+06 M^-1 s^-1, Km(NADPH) 2.7e-06 M, kcat 10.7 s^-1, concentration(Sepiapterin) 5e-05 M
  - Sepiapterin + NADPH + H+ => 7,8-Dihydrobiopterin + NADP+; concentration(NADPH) 0.0001 M, kcat 8.9 s^-1, Km(Sepiapterin) 1.22e-05 M, kcat/Km(Sepiapterin) 7e+05 M^-1 s^-1
  - H+ + Sepiapterin + NADPH => NADP+ + 7,8-Dihydrobiopterin; kcat/Km(NADPH) 4.2e+06 M^-1 s^-1, kcat 10.5 s^-1, Km(NADPH) 2.5e-06 M, concentration(Sepiapterin) 5e-05 M
Rattus norvegicus: sepiapterin reductase (EC 1.1.1.153), Spr (P18297). Source: Carbonyl reductase activity of sepiapterin reductase from rat erythrocytes (PMID 3904835).
  - NADPH + H+ + Sepiapterin => 7,8-Dihydrobiopterin + NADP+; tissue erythrocyte; rate law Michaelis-Menten; pH 6.4, 25 °C; Vmax 0.0003867 ± 6.667e-06 mol s^-1 g^-1, Km(Sepiapterin) 1.4e-05 ± 5e-07 M, concentration(NADPH) 0.0001 M, Vmax/Km(Sepiapterin) 27.67 l g^-1 s^-1
  - Sepiapterin + H+ + NADPH => 7,8-Dihydrobiopterin + NADP+; tissue erythrocyte; rate law Michaelis-Menten; pH 6.4, 25 °C; concentration(Sepiapterin) 5e-05 M, Km(NADPH) 1.54e-06 ± 7.2e-07 M, Vmax 0.0003867 ± 6.667e-06 mol s^-1 g^-1
  - Sepiapterin + H+ + NADPH => 7,8-Dihydrobiopterin + NADP+; tissue erythrocyte; inhibited by Pyrazole; IC50(Pyrazole) 0.001 M, concentration(NADPH) 0.0001 M, concentration(Sepiapterin) 5e-05 M
  - Sepiapterin + H+ + NADPH => 7,8-Dihydrobiopterin + NADP+; tissue erythrocyte; inhibited by Phenobarbital; concentration(NADPH) 0.0001 M, concentration(Sepiapterin) 5e-05 M, IC50(Phenobarbital) 0.0006 M
  - Sepiapterin + NADPH + H+ => 7,8-Dihydrobiopterin + NADP+; tissue erythrocyte; inhibited by 2-Oxoglutarate; IC50(alpha-Ketoglutaric acid) 0.005 M, concentration(NADPH) 0.0001 M, concentration(Sepiapterin) 5e-05 M
  - NADPH + Sepiapterin + H+ => NADP+ + 7,8-Dihydrobiopterin; tissue erythrocyte; inhibited by Indomethacin; concentration(Sepiapterin) 5e-05 M, concentration(NADPH) 0.0001 M, IC50(Indomethacin) 6e-05 M
  - H+ + NADPH + Sepiapterin => NADP+ + 7,8-Dihydrobiopterin; tissue erythrocyte; inhibited by Ethacrynic acid; concentration(NADPH) 0.0001 M, IC50(Ethacrynic acid) 3e-05 M, concentration(Sepiapterin) 5e-05 M
  - NADPH + H+ + Sepiapterin => NADP+ + 7,8-Dihydrobiopterin; tissue erythrocyte; inhibited by Rutin; rate law Uncompetitive inhibition; pH 6.4, 25 °C; concentration(Sepiapterin) 5e-05 M, IC50(Rutin) 6e-05 M, Ki(Rutin) 4.48e-05 M, concentration(NADPH) 0.0001 M
  - H+ + Sepiapterin + NADPH => 7,8-Dihydrobiopterin + NADP+; tissue erythrocyte; inhibited by Dicumarol; rate law Uncompetitive inhibition; pH 6.4, 25 °C; IC50(Dicumarol) 6e-07 M, concentration(NADPH) 0.0001 M, Ki(Dicumarol) 3.9e-07 M, concentration(Sepiapterin) 5e-05 M
  - NADPH + H+ + Sepiapterin => NADP+ + 7,8-Dihydrobiopterin; tissue erythrocyte; inhibited by Zn2+; concentration(Sepiapterin) 5e-05 M, concentration(NADPH) 0.0001 M, IC50(Zn2+) 0.0004 M
  - NADPH + H+ + Sepiapterin => NADP+ + 7,8-Dihydrobiopterin; tissue erythrocyte; inhibited by Cd2+; concentration(NADPH) 0.0001 M, IC50(Cd2+) 0.0001 M, concentration(Sepiapterin) 5e-05 M
  - NADPH + H+ + Sepiapterin => 7,8-Dihydrobiopterin + NADP+; tissue erythrocyte; inhibited by Hg2+; IC50(Hg2+) 9e-08 M, concentration(Sepiapterin) 5e-05 M, concentration(NADPH) 0.0001 M
  - NADPH + Sepiapterin + H+ => 7,8-Dihydrobiopterin + NADP+; tissue erythrocyte; inhibited by Propanoate; concentration(NADPH) 0.0001 M, IC50(Propionic acid) 0.0003 M, concentration(Sepiapterin) 5e-05 M
  - NADPH + H+ + Sepiapterin => 7,8-Dihydrobiopterin + NADP+; tissue erythrocyte; inhibited by 6-Carboxylpterin; concentration(Sepiapterin) 5e-05 M, concentration(NADPH) 0.0001 M, IC50(6-Carboxylpterin) 3e-05 M
  - H+ + NADPH + Sepiapterin => 7,8-Dihydrobiopterin + NADP+; tissue erythrocyte; inhibited by N-Acetylserotonin; rate law Competitive inhibition; pH 6.4, 25 °C; Km(Sepiapterin) 1.4e-05 ± 5e-07 M, Vmax 0.0003867 ± 6.667e-06 mol s^-1 g^-1, concentration(NADPH) 0.0001 M, IC50(N-Acetylserotonin) 6e-07 M, concentration(Sepiapterin) 5e-05 M